RHEA:30415: aldehyde oxygenase (deformylating)

Enzyme classification: EC 4.1.99.5, aldehyde oxygenase (deformylating)
Equation: octadecanal + 2 NADPH + O2 + H(+) = heptadecane + formate + 2 NADP(+) + H2O
Left side:
- octadecanal: CHEBI:17034; formula C18H36O, charge 0; SMILES CCCCCCCCCCCCCCCCCC=O
- O2 [dioxygen]: CHEBI:15379; formula O2, charge 0; SMILES O=O
- H(+) [hydron]: CHEBI:15378; formula H, charge 1; SMILES [H+]
- 2 x NADPH [NADPH(4−)]: CHEBI:57783; formula C21H26N7O17P3, charge -4; SMILES NC(=O)C1=CN([C@@H]2O[C@H](COP(=O)([O-])OP(=O)([O-])OC[C@H]3O[C@@H](n4cnc5c(N)ncnc54)[C@H](OP(=O)([O-])[O-])[C@@H]3O)[C@@H](O)[C@H]2O)C=CC1
Right side:
- heptadecane: CHEBI:16148; formula C17H36, charge 0; SMILES CCCCCCCCCCCCCCCCC
- formate: CHEBI:15740; formula CHO2, charge -1; SMILES O=C[O-]
- H2O [water]: CHEBI:15377; formula H2O, charge 0; SMILES O
- 2 x NADP(+) [NADP(3−)]: CHEBI:58349; formula C21H25N7O17P3, charge -3; SMILES NC(=O)c1ccc[n+]([C@@H]2O[C@H](COP(=O)([O-])OP(=O)([O-])OC[C@H]3O[C@@H](n4cnc5c(N)ncnc54)[C@H](OP(=O)([O-])[O-])[C@@H]3O)[C@@H](O)[C@H]2O)c1
Reaction SMILES (left to right): CCCCCCCCCCCCCCCCCC=O.NC(=O)C1=CN([C@@H]2O[C@H](COP(=O)([O-])OP(=O)([O-])OC[C@H]3O[C@@H](N4C=NC5=C4N=CN=C5N)[C@H](OP(=O)([O-])[O-])[C@@H]3O)[C@@H](O)[C@H]2O)C=CC1.NC(=O)C1=CN([C@@H]2O[C@H](COP(=O)([O-])OP(=O)([O-])OC[C@H]3O[C@@H](N4C=NC5=C4N=CN=C5N)[C@H](OP(=O)([O-])[O-])[C@@H]3O)[C@@H](O)[C@H]2O)C=CC1.O=O.[H+]>>CCCCCCCCCCCCCCCCC.[H]C(=O)[O-].NC(=O)C1=CC=C[N+]([C@@H]2O[C@H](COP(=O)([O-])OP(=O)([O-])OC[C@H]3O[C@@H](N4C=NC5=C4N=CN=C5N)[C@H](OP(=O)([O-])[O-])[C@@H]3O)[C@@H](O)[C@H]2O)=C1.NC(=O)C1=CC=C[N+]([C@@H]2O[C@H](COP(=O)([O-])OP(=O)([O-])OC[C@H]3O[C@@H](N4C=NC5=C4N=CN=C5N)[C@H](OP(=O)([O-])[O-])[C@@H]3O)[C@@H](O)[C@H]2O)=C1.[H]O[H]
Status: approved, chemically balanced.
Gene Ontology function: GO:0071771 aldehyde oxygenase (deformylating) activity
Cross-references: MetaCyc OCTADECANAL-DECARBONYLASE-RXN; KEGG R03728
Specific form of: a long-chain fatty aldehyde + 2 NADPH + O2 + H(+) = a long-chain alkane + formate + 2 NADP(+) + H2O (RHEA:21440)

Literature: PMID:6593720, PMID:20671186, PMID:21341652
